Histone-Core (core histones (H2A, H2B, H3, and H4) octamer)
Signalling relations curated in SPIKE. Organism: Homo sapiens.
Histones are basic nuclear proteins that are responsible for the nucleosome structure of the chromosomal fiber in eukaryotes. Two molecules of each of the four core histones (H2A, H2B, H3, and H4) form an octamer, around which approximately 146 bp of DNA is wrapped in repeating units, called nucleosomes. The linker histone, H1, interacts with linker DNA between nucleosomes and functions in the compaction of chromatin into higher order structures.

Complex with members: H2A, H2B, H3, H4